RDN18-1 (SGD:S000006482)
Organism: Saccharomyces cerevisiae S288C
Type: Gene Ontology causal activity model

Annotated activities:
- RDN18-1 acts in cytoplasmic translation [mutant phenotype: PMID 18003936]
- RDN18-1 acts in maturation of SSU-rRNA from tricistronic rRNA transcript (SSU-rRNA, 5.8S rRNA, LSU-rRNA) [mutant phenotype: PMID 9211980]
- RDN18-1 acts in translation reinitiation [mutant phenotype: PMID 18708582]
- RDN18-1 acts in formation of translation preinitiation complex [mutant phenotype: PMID 18708582, PMID 20699223]
- RDN18-1 acts in translational elongation [mutant phenotype: PMID 19029250]
- RDN18-1 has structural constituent of ribosome [author statement supported by traceable reference: PMID 10690410]
- RDN18-1 has translation elongation factor binding [mutant phenotype: PMID 19029250]
Other statements:
- RDN18-1 (part of cytosolic small ribosomal subunit) [direct assay: PMID 11701127]